One subsystem of iAM_Pv461, a genome-scale metabolic model of Plasmodium vivax Sal-1: 7 reactions and 6 genes.
The model file names no subsystems; reactions are grouped by the subsystem or pathway that their identifiers have in BiGG, VMH, KEGG or MetaCyc, so a group may be only a fragment of its pathway.

1. Valine transaminase, EC 2.6.1.42, 2.6.1.6
   2-Oxoglutarate + L-Valine ⇌ 3-Methyl-2-oxobutanoate + L-Glutamate  (cytosol)
   Genes: PVX_117545

2. Isoleucine transaminase, EC 2.6.1.42
   2-Oxoglutarate + L-Isoleucine ⇌ (S)-3-Methyl-2-oxopentanoate + L-Glutamate  (cytosol)
   Genes: PVX_117545

3. Leucine transaminase, EC 2.6.1.42, 2.6.1.6, 2.6.1.67
   2-Oxoglutarate + L-Leucine ⇌ 4-Methyl-2-oxopentanoate + L-Glutamate  (cytosol)
   Genes: PVX_117545

4. 2-oxoisovalerate dehydrogenase (acylating; 4-methyl-2-oxopentaoate), mitochondrial, EC 1.2.1.25
   4-Methyl-2-oxopentanoate + CoA + NAD+ ⇌ CO2 + Isovaleryl-CoA + NADH  (mitochondria)
   Genes: PVX_097790 and PVX_100555 and PVX_119310 and PVX_122460

5. 2-oxoisovalerate dehydrogenase (acylating; 3-methyl-2-oxobutanoate), mitochondrial, EC 1.2.1.25
   3-Methyl-2-oxobutanoate + CoA + NAD+ ⇌ CO2 + Isobutyryl-CoA + NADH  (mitochondria)
   Genes: PVX_097790 and PVX_100555 and PVX_119310 and PVX_122460

6. 2-oxoisovalerate dehydrogenase (acylating; 3-methyl-2-oxopentanoate), mitochondrial, EC 1.2.1.25
   (S)-3-Methyl-2-oxopentanoate + CoA + NAD+ ⇌ 2-Methylbutanoyl-CoA + CO2 + NADH  (mitochondria)
   Genes: PVX_097790 and PVX_100555 and PVX_119310 and PVX_122460

7. 3-hydroxyisobutyryl-CoA hydrolase, EC 3.1.2.4
   (S)-3-Hydroxyisobutyryl-CoA + H2O → 3-Hydroxy-2-methylpropanoate + CoA + H+  (cytosol)
   Genes: PVX_100950

Subsystem: Valine, leucine, and isoleucine metabolism